cytidine-5'-diphosphate-glycerol biosynthesis (MetaCyc pathway; reactions matched in BKMS-react)

-  (EC 1.1.1); alcohol dehydrogenase (EC 1.1.1.1) [Homo sapiens ADH1A, ADH1B, ADH1C, ADH6, ADH7, ADH5; Mus musculus Adh1, Adh7, Adh5; Saccharomyces cerevisiae S288C ADH1, ADH2, ADH3, ADH4, ADH5, SFA1; Escherichia coli K-12 yiaY, adhE, adhP, eutG, frmA; Arabidopsis thaliana ADH1, At1g22430, At1g22440, At1g32780, At1g64710, At4g22110, At5g24760, At5g42250, ADH2]; L-xylulose reductase (EC 1.1.1.10) [Homo sapiens DCXR; Mus musculus Dcxr]; D-pinitol dehydrogenase (EC 1.1.1.142); glycerol 2-dehydrogenase (NADP+) (EC 1.1.1.156) [Saccharomyces cerevisiae S288C GCY1]; carbonyl reductase (NADPH) (EC 1.1.1.184) [Homo sapiens CBR1, CBR3, DHRS4; Mus musculus Cbr1, Cbr2, Cbr3, Dhrs4]; alcohol dehydrogenase (NADP+) (EC 1.1.1.2) [Homo sapiens AKR1A1, AKR7A3; Mus musculus Akr1a1; Saccharomyces cerevisiae S288C ADH6, ADH7, YPR1; Escherichia coli K-12 ahr, dkgA, dkgB, gpr, yahK, yeaE, yqhD]; aldose reductase (EC 1.1.1.21) [Homo sapiens AKR1B1; Mus musculus Akr1b7, Akr1b8, Akr1b1; Saccharomyces cerevisiae S288C GRE3]; 2,5-didehydrogluconate reductase (2-dehydro-D-gluconate-forming) (EC 1.1.1.274); methylglyoxal reductase (NADPH) (EC 1.1.1.283) [Saccharomyces cerevisiae S288C GRE2; Bacillus subtilis subsp. subtilis str. 168 yvgN]; glycerol dehydrogenase (EC 1.1.1.6) [Escherichia coli K-12 gldA]; glycerol dehydrogenase (NADP+) (EC 1.1.1.72); trans-1,2-dihydrobenzene-1,2-diol dehydrogenase (EC 1.3.1.20) [Homo sapiens AKR1C1, AKR1C2, DHDH; Mus musculus Dhdh]: glycerol + NADP+ = glycerone + NADPH + H+
   note: natural substrates
   ids: KEGG R01039; MetaCyc GLYCEROL-2-DEHYDROGENASE-NADP+-RXN,RXN-11708; SABIO-RK 1324; BRENDA BR29221
-  (EC 1.1.1); alcohol dehydrogenase (EC 1.1.1.1) [Homo sapiens ADH1A, ADH1B, ADH1C, ADH6, ADH7, ADH5; Mus musculus Adh1, Adh7, Adh5; Saccharomyces cerevisiae S288C ADH1, ADH2, ADH3, ADH4, ADH5, SFA1; Escherichia coli K-12 yiaY, adhE, adhP, eutG, frmA; Arabidopsis thaliana ADH1, At1g22430, At1g22440, At1g32780, At1g64710, At4g22110, At5g24760, At5g42250, ADH2]; D-arabinitol 4-dehydrogenase (EC 1.1.1.11); L-iditol 2-dehydrogenase (EC 1.1.1.14) [Homo sapiens SORD; Mus musculus Sord; Bacillus subtilis subsp. subtilis str. 168 gutB]; glycerol 2-dehydrogenase (NADP+) (EC 1.1.1.156) [Saccharomyces cerevisiae S288C GCY1]; 1,3-propanediol dehydrogenase (EC 1.1.1.202); aldose reductase (EC 1.1.1.21) [Homo sapiens AKR1B1; Mus musculus Akr1b7, Akr1b8, Akr1b1; Saccharomyces cerevisiae S288C GRE3]; D-arabinitol dehydrogenase (NADP+) (EC 1.1.1.287); glycerol dehydrogenase (EC 1.1.1.6) [Escherichia coli K-12 gldA]; D-xylulose reductase (EC 1.1.1.9) [Homo sapiens SORD; Mus musculus Sord; Saccharomyces cerevisiae S288C SOR1, SOR2, XYL2; Arabidopsis thaliana SDH; Bacillus subtilis subsp. subtilis str. 168 gutB]; glycerol dehydrogenase (acceptor) (EC 1.1.99.22): glycerol + NAD+ = glycerone + NADH + H+
   note: natural substrates
   ids: KEGG R01034; MetaCyc GLYCDEH-RXN,RXN-11708_WOP; SABIO-RK 1322; BRENDA BR47364
-  (EC 2.7.1): glycerol + ATP = H+ + glycerol 2-phosphate + ADP
   note: natural substrates
   ids: MetaCyc RXN-11710
-  (EC 1.1.1); alcohol dehydrogenase (EC 1.1.1.1) [Homo sapiens ADH1A, ADH1B, ADH1C, ADH6, ADH7, ADH5; Mus musculus Adh1, Adh7, Adh5; Saccharomyces cerevisiae S288C ADH1, ADH2, ADH3, ADH4, ADH5, SFA1; Escherichia coli K-12 yiaY, adhE, adhP, eutG, frmA; Arabidopsis thaliana ADH1, At1g22430, At1g22440, At1g32780, At1g64710, At4g22110, At5g24760, At5g42250, ADH2]; L-xylulose reductase (EC 1.1.1.10) [Homo sapiens DCXR; Mus musculus Dcxr]; 20alpha-hydroxysteroid dehydrogenase (EC 1.1.1.149) [Homo sapiens AKR1C1; Mus musculus Akr1c18]; glycerol 2-dehydrogenase (NADP+) (EC 1.1.1.156) [Saccharomyces cerevisiae S288C GCY1]; carbonyl reductase (NADPH) (EC 1.1.1.184) [Homo sapiens CBR1, CBR3, DHRS4; Mus musculus Cbr1, Cbr2, Cbr3, Dhrs4]; prostaglandin-F synthase (EC 1.1.1.188) [Homo sapiens AKR1C3]; glucuronate reductase (EC 1.1.1.19) [Homo sapiens AKR1A1; Mus musculus Akr1a1]; alcohol dehydrogenase (NADP+) (EC 1.1.1.2) [Homo sapiens AKR1A1, AKR7A3; Mus musculus Akr1a1; Saccharomyces cerevisiae S288C ADH6, ADH7, YPR1; Escherichia coli K-12 ahr, dkgA, dkgB, gpr, yahK, yeaE, yqhD]; aldose reductase (EC 1.1.1.21) [Homo sapiens AKR1B1; Mus musculus Akr1b7, Akr1b8, Akr1b1; Saccharomyces cerevisiae S288C GRE3]; 3-methylbutanal reductase (EC 1.1.1.265) [Saccharomyces cerevisiae S288C GRE2]; 2,5-didehydrogluconate reductase (2-dehydro-D-gluconate-forming) (EC 1.1.1.274); methylglyoxal reductase (NADPH) (EC 1.1.1.283) [Saccharomyces cerevisiae S288C GRE2; Bacillus subtilis subsp. subtilis str. 168 yvgN]; D-xylose reductase [NAD(P)H] (EC 1.1.1.307); D-galacturonate reductase (EC 1.1.1.365); D/L-glyceraldehyde reductase (EC 1.1.1.372) [Homo sapiens AKR1A1, AKR1B1; Mus musculus Akr1a1, Akr1b1]; D-xylose reductase (NADPH) (EC 1.1.1.431) [Saccharomyces cerevisiae S288C GRE3]; glycerol dehydrogenase (EC 1.1.1.6) [Escherichia coli K-12 gldA]; alcohol dehydrogenase [NAD(P)+] (EC 1.1.1.71) [Homo sapiens CBR1; Mus musculus Cbr1]; glycerol dehydrogenase (NADP+) (EC 1.1.1.72); trans-1,2-dihydrobenzene-1,2-diol dehydrogenase (EC 1.3.1.20) [Homo sapiens AKR1C1, AKR1C2, DHDH; Mus musculus Dhdh]: alditol + NADP+ = aldose + NADPH + H+
   note: NAD+ (see R01036); general reaction (see R01041, R01095, R01431, R01759 and R01787)   NAD+ (see R02819); natural substrates
   ids: KEGG R01041,R02820; MetaCyc ALDEHYDE-REDUCTASE-RXN,GLYCEROL-DEHYDROGENASE-NADP+-RXN,RXN-11382,RXN-11709; SABIO-RK 10025,222,395,6749; BRENDA BR29253,BR29334,BR51021,BS165086,BS397078_WOP
-  (EC 1.1.1); indanol dehydrogenase (EC 1.1.1.112) [Homo sapiens AKR1C1, AKR1C2]; alcohol dehydrogenase (NADP+) (EC 1.1.1.2) [Homo sapiens AKR1A1, AKR7A3; Mus musculus Akr1a1; Saccharomyces cerevisiae S288C ADH6, ADH7, YPR1; Escherichia coli K-12 ahr, dkgA, dkgB, gpr, yahK, yeaE, yqhD]; 1,3-propanediol dehydrogenase (EC 1.1.1.202); aldose reductase (EC 1.1.1.21) [Homo sapiens AKR1B1; Mus musculus Akr1b7, Akr1b8, Akr1b1; Saccharomyces cerevisiae S288C GRE3]; 3-methylbutanal reductase (EC 1.1.1.265) [Saccharomyces cerevisiae S288C GRE2]; D-xylose reductase [NAD(P)H] (EC 1.1.1.307); galactitol 2-dehydrogenase (L-tagatose-forming) (EC 1.1.1.406); D-xylose reductase (NADH) (EC 1.1.1.430) [Saccharomyces cerevisiae S288C GRE3]; glycerol dehydrogenase (EC 1.1.1.6) [Escherichia coli K-12 gldA]; lactaldehyde reductase (EC 1.1.1.77) [Escherichia coli K-12 fucO]; methylglyoxal reductase (NADH) (EC 1.1.1.78) [Saccharomyces cerevisiae S288C ADH1]: alditol + NAD+ = aldose + NADH + H+
   note: general reaction (see R01036, R01093 and R01758)   NADP+ (see R02820); natural substrates
   ids: KEGG R02819; MetaCyc ALDEHYDE-REDUCTASE-RXN_WOP,RXN-11709_WOP; SABIO-RK 6774; BRENDA BR29253_WOP,BS139563
-  (EC 2.7.7); L-glutamine-phosphate cytidylyltransferase (EC 2.7.7.103): glycerol 2-phosphate + CTP + H+ = CDP-2-glycerol + diphosphate
   note: natural substrates
   ids: MetaCyc RXN-11711; BRENDA BS459540
Gene names in square brackets are Swiss-Prot proteins with that EC number.